Organism: Homo sapiens
Source: CollecTRI2
Regulator class: candidate transcription cofactor
Content: signed links from curated resources and from text mining of abstracts (ExTRI2); counts in brackets are statements of an increase or a decrease

Activated targets (4):
- IL17A (interleukin 17A): ExTRI2 (2 up, 0 down); PMID 24441101
- IL22 (interleukin 22): ExTRI2; PMID 24441101
- IFNG (interferon gamma): ExTRI2; PMID 24441101
- SLC8A1 (solute carrier family 8 member A1): ExTRI2; PMID 37966164

Repressed targets (2):
- BGLAP (bone gamma-carboxyglutamate protein): ExTRI2 (1 up, 2 down); PMID 23092676, 24375853
- MYOG (myogenin): ExTRI2 (0 up, 3 down); PMID 23092676

Regulator: NACA2 (nascent polypeptide associated complex subunit alpha 2)
